Target: FLACC1
Organism: Homo sapiens
Identifier: Q96Q35
Protein name: Flagellum-associated coiled-coil domain-containing protein 1

Regulation collected from pathway and interaction resources:
- Binding partners, no direction known: PIK3R1 [DOMINO, SPIKE; PMID 17474147]; SRC [DOMINO, SPIKE; PMID 17474147]; SULT2B1 [HINT, HPRD, HuRI, IntAct, SPIKE; PMID 25910212, 16189514, 19060904, 25416956, 32296183]

Intercellular roles and location: intracellular